RAPH1 (Homo sapiens): relations recorded in PhosphoSitePlus

RAPH1 has its phosphorylation controlled by GSK3B [PMID 37632751].